kavain biosynthesis (MetaCyc pathway; reactions matched in BKMS-react)

1. (E)-5,6-dihydro-4-hydroxy-6-(styryl)pyran-2-one + S-adenosyl-L-methionine = (R)-(+)-kavain + S-adenosyl-L-homocysteine + H+
   enzyme:  (EC 2.1.1.M66)
   note: natural substrates
   ids: MetaCyc RXN-20966
2. trans-cinnamoyl-CoA + malonyl-CoA + holo acp domain within a [polyketide synthase] + H+ = (6E)-3,5-dioxo-7-phenylhept-6-enoyl-[styrylpyrone synthase] + CO2 + coenzyme A
   enzyme: no enzyme assigned
   note: natural substrates, generic, polymer, protein
   ids: MetaCyc RXN-20998
3. (6E)-3,5-dioxo-7-phenylhept-6-enoyl-[styrylpyrone synthase] = (E)-4-hydroxy-6-(styryl)pyran-2-one + holo acp domain within a [polyketide synthase]
   enzyme: no enzyme assigned
   note: natural substrates, generic, polymer, protein
   ids: MetaCyc RXN-20999
4. (E)-4-hydroxy-6-(styryl)pyran-2-one + NADPH + H+ = (E)-5,6-dihydro-4-hydroxy-6-(styryl)pyran-2-one + NADP+
   enzyme:  (EC 1.3.1.M26)
   note: natural substrates
   ids: MetaCyc RXN-20965
Gene names in square brackets are Swiss-Prot proteins with that EC number.